Level of organisation: Molecular
Cell type: hepatocyte
Component: process peroxisome proliferator activated receptor signaling pathway (GO:0035357), object peroxisome proliferator-activated receptor delta (PR:000013057), action decreased
Downstream events: Decreased, HSD17B10 expression

Name: Decreased, PPAR-beta activation
Key event 232, AOP-Wiki

Part of:
- Peroxisomal Fatty Acid Beta-Oxidation Inhibition Leading to Steatosis (AOP 36, as molecular initiating event)